Organism: Aeropyrum pernix (strain ATCC 700893 / DSM 11879 / JCM 9820 / NBRC 100138 / K1)

Member: Flavin-dependent thymidylate synthase, gene thyX (APE_2064.1), UniProt Q9YA75, EC 2.1.1.148
  dUMP + (6R)-5,10-methylene-5,6,7,8-tetrahydrofolate + NADPH + H(+) = dTMP + (6S)-5,6,7,8-tetrahydrofolate + NADP(+) [RHEA:29043]
  Cofactors: FAD
  Evidence for the pathway: by sequence model

Pathway: dTTP biosynthesis (pyrimidine metabolism) in Aeropyrum pernix (strain ATCC 700893 / DSM 11879 / JCM 9820 / NBRC 100138 / K1).
